1,3-dichlorobenzene
Homo sapiens, Comparative Toxicogenomics Database, MeSH C042146

1,3-dichlorobenzene results in increased activity of protein:
- ESR1 (PMID 12558164)
